# L-tyrosine,iodide:NADP+ oxidoreductase (iodinating)
KEGG reaction R09522

## Equation
3-Iodo-L-tyrosine + NADP+ + Iodide <=> 3,5-Diiodo-L-tyrosine + NADPH

## Compounds
  NADPH (C00005, C21H30N7O17P3)
  NADP+ (C00006, C21H29N7O17P3)
  Iodide (C00708, I)
  3,5-Diiodo-L-tyrosine (C01060, C9H9I2NO3)
  3-Iodo-L-tyrosine (C02515, C9H10INO3)

## Substrate-product pairs
  NADPH / NADP+ (RC00001)
  3,5-Diiodo-L-tyrosine / 3-Iodo-L-tyrosine (RC00949)

## Enzymes
  1.23.1.1 (+)-pinoresinol reductase (EC 1.21.1.1)

## Comment
  the second step of two-step reaction (see R10059, R09521+R09522)

## Cross-references
  RHEA: 27460
